Organism: Mycobacterium tuberculosis
Source: iPTMnet
Note: the organism is that of the substrates

Substrates (phosphorylation sites) (3):
- dacB1 (penicillin-binding protein DacB): T336 (UniProt); PMID 17286964
- devR (two component transcriptional regulator DevR): T198 (UniProt); T205 (UniProt); PMID 20630871
- Rv0681 (transcriptional regulator): T57 (UniProt); PMID 17286964

Enzyme: PknH
